# CLU, clusterin (Macaca mulatta)

Lipid-related gene in the LIPID MAPS Proteome Database (LMP013925). Gene ID 677866. UniProt F6S1X7.

Alternate names: clusterin;
Map Location: chromosome:8
Summary: This gene encodes a protein that is similar to the human clusterin protein, a secreted chaperone that can also be found in the cell cytosol under certain stress conditions. The human protein has been suggested to be involved in several basic biological events such as cell death, tumor progression, and neurodegenerative disorders. [provided by RefSeq, May 2011]
GO process: cell death (IEA)
Domains: Clusterin; Clusterin, C-terminal; Clusterin, N-terminal; Clusterin-like